L-leucine biosynthesis in Acetoanaerobium sticklandii (strain ATCC 12662 / DSM 519 / JCM 1433 / CCUG 9281 / NCIMB 10654 / HF) (Clostridium sticklandii)

Class: Amino-acid biosynthesis

Sub-pathway: L-leucine from 3-methyl-2-oxobutanoate
Step 1 of 4: 2-isopropylmalate synthase, gene leuA (CLOST_0414), UniProt E3PVH7, EC 2.3.3.13
  3-methyl-2-oxobutanoate + acetyl-CoA + H2O = (2S)-2-isopropylmalate + CoA + H(+) [RHEA:21524]
  Cofactors: Mg(2+)
  Location: Cytoplasm
  Function: Catalyzes the condensation of the acetyl group of acetyl-CoA with 3-methyl-2-oxobutanoate (2-ketoisovalerate) to form 3-carboxy-3-hydroxy-4-methylpentanoate (2-isopropylmalate).
  Evidence for the pathway: by sequence model
